Pathway figure: Downstream pathways of synthetic PACs
Paper: A Review of the Progress in the Microbial Biosynthesis of Prenylated Aromatic Compounds. Min Tang, et al. Molecules. 2025 Oct;30(19). PMC12525779, F2

Caption: The downstream pathways of synthetic PACs. (a) Biosynthetic pathways and enzymes for the heterologous production of PACs. The enzymes involved in the pathways include PT, phenylalanine ammonialyase (PAL), tyrosine ammonialyase (TAL), 4-coumarate-CoA ligase (4CL), chalcone synthase (CHS), chalcone isomerase (CHI), flavanone 3-hydroxylase (F3H), flavonol synthase (FLS), 4’-O-methyltransferase (OMT4), 6’-Omethyltransferase (OMT1), stilbene synthase (STS), aromatic amino acid transaminase (AAA-AT), 4-hydroxyphenylpyruvate dioxygenase (HPPD), tocopherol cyclase (TC), p-coumaroyl-CoA 2’-hydroxylase (C2’H), feruloyl-CoA 6’-hydroxylase (F6’H), marmesin synthase (MS), CS, isochorismate synthase (MenF), 2-succinyl-5-enolpyruvyl6-hydroxy-3-cyclohexene-1-carboxylate synthase (MenD), demethylmenaquinone methyltransferase (MenH), O-succinylbenzoate synthase (MenC), O-succinylbenzoate-CoA ligase (MenE), 1,4-dihydroxy-2-naphthoyl-CoA synthase (MenB), 1,4-dihydroxy-2-naphthoyl-CoA hydrolase (MenI), demethylmenaquinone methyltransferase (MenG). MGGBQ: 2-methyl-6-geranylgeranyl benzoquinol; SEPHCHC: 2-Succinyl-5-enolpyruvyl-6-hydroxy-3-cyclohexene-1-carboxylate; SHCHC: (1R,6R)-2-succinyl-6-hydroxy-2,4-cyclohexadiene-1-carboxylate. (b) Example of a prenylation reaction: biosynthesis of 8-prenylnaringenin from DMAPP and naringenin catalyzed by prenyltransferase SfN8DT-1
